Relations of Homo sapiens TSSK3 in Comparative Toxicogenomics Database, through Pathway Commons

TSSK3 is affected by 17beta-estradiol [PMID 31614463]; cisplatin [PMID 27392435]; folic acid [PMID 21867686]; valproic acid [PMID 29154799].